GalR - Bacteroidaceae
Bacteroidaceae, RegPrecise 3

Biological process: Galactose utilization
Effector: Galactose
Regulator family: GntR/Others
Regulator type: Transcription factor
Genomes: Bacteroides thetaiotaomicron VPI-5482 (2 genes); Bacteroides fragilis NCTC 9343 (1 genes)
Most common sites: ACTAGTACGAACTGGTC, ACTGGTACGGAGTGGTA, ACTGATACGAACTGGTA

Regulated gene orthologs, most conserved first:
- galR (Transcriptional regulator, GntR family): 2 of 2 genomes (BT2096, BF0315)
- COG3533 (Six-hairpin glycosidase-like, COG3533 family): 1 of 2 genomes (BT2097)
